Reaction: 2-(Formamido)-N1-(5'-phosphoribosyl)acetamidine + Adenosine 5-O-(3-thiotriphosphate) <-> Phosphate + Aminoimidazole ribotide + Adenosine 5-O-(3-thiodiphosphate) (SABIO-RK)

Escherichia coli: phosphoribosylformylglycinamidine cyclo-ligase (EC 6.3.3.1), purM (P08178). Source: Purification and characterization of aminoimidazole ribonucleotide synthetase from Escherichia coli (PMID 3530323).
  2-(Formamido)-N1-(5'-phosphoribosyl)acetamidine + Adenosine 5-O-(3-thiotriphosphate) => Phosphate + Adenosine 5-O-(3-thiodiphosphate) + Aminoimidazole ribotide; cofactor Mg2+, K+; recombinant; 37 °C; Km(Adenosine 5-O-(3-thiotriphosphate)) 0.000172 M, concentration(Mg2+) 0.02 M, concentration(K+) 0.15 M